Pathway: menaquinone biosynthesis
Organism: Yersinia pestis bv. Antiqua (strain Angola)

Class: Quinol/quinone metabolism

Member: o-succinylbenzoate synthase, gene menC (YpAngola_A1782), UniProt A9R6I7, EC 4.2.1.113
  (1R,6R)-6-hydroxy-2-succinyl-cyclohexa-2,4-diene-1-carboxylate = 2-succinylbenzoate + H2O [RHEA:10196]
  Cofactors: a divalent metal cation
  Function: Converts 2-succinyl-6-hydroxy-2,4-cyclohexadiene-1-carboxylate (SHCHC) to 2-succinylbenzoate (OSB).
  Evidence for the pathway: by sequence model
Member: 2-succinyl-5-enolpyruvyl-6-hydroxy-3-cyclohexene-1-carboxylate synthase, gene menD (YpAngola_A1785), UniProt A9R6J0, EC 2.2.1.9
  isochorismate + 2-oxoglutarate + H(+) = 5-enolpyruvoyl-6-hydroxy-2-succinyl-cyclohex-3-ene-1-carboxylate + CO2 [RHEA:25593]
  Cofactors: Mg(2+), Mn(2+), thiamine diphosphate
  Evidence for the pathway: by sequence model
Member: 2-succinyl-6-hydroxy-2,4-cyclohexadiene-1-carboxylate synthase, gene menH (YpAngola_A1784), UniProt A9R6I9, EC 4.2.99.20
  5-enolpyruvoyl-6-hydroxy-2-succinyl-cyclohex-3-ene-1-carboxylate = (1R,6R)-6-hydroxy-2-succinyl-cyclohexa-2,4-diene-1-carboxylate + pyruvate [RHEA:25597]
  Evidence for the pathway: by sequence model

Sub-pathway: menaquinol from 1,4-dihydroxy-2-naphthoate
Step 2 of 2: Ubiquinone/menaquinone biosynthesis C-methyltransferase UbiE, gene ubiE (YpAngola_A3641), UniProt A9R431, EC 2.1.1.163, 2.1.1.201
  a 2-demethylmenaquinol + S-adenosyl-L-methionine = a menaquinol + S-adenosyl-L-homocysteine + H(+) [RHEA:42640]
  a 2-methoxy-6-(all-trans-polyprenyl)benzene-1,4-diol + S-adenosyl-L-methionine = a 5-methoxy-2-methyl-3-(all-trans-polyprenyl)benzene-1,4-diol + S-adenosyl-L-homocysteine + H(+) [RHEA:28286]
  Function: Methyltransferase required for the conversion of demethylmenaquinol (DMKH2) to menaquinol (MKH2) and the conversion of 2-polyprenyl-6-methoxy-1,4-benzoquinol (DDMQH2) to 2-polyprenyl-3-methyl-6-methoxy-1,4-benzoquinol (DMQH2).
  Evidence for the pathway: by sequence model
